ghsrb (ZFIN:ZDB-GENE-090327-1)
GO-CAM causal activity model. Organism: Danio rerio.

Other statements:
- ghsrb (located in cytoplasm) [direct assay: PMID 24928276]
- ghsrb (located in perinuclear region of cytoplasm) [direct assay: PMID 24928276]
- ghsrb (located in plasma membrane) [direct assay: PMID 24928276]